DIHYDRO-SPHINGOSINE (cpd26862) in ModelSEED biochemistry

formula C18H39NO2R, charge 1, mass 301.0; SMILES *CCCCCCCCCCCCCCCC(O)C([NH3+])CO

Synonyms: a sphinganine

MetaCyc DIHYDRO-SPHINGOSINE

Formed in:
- H2O + Sphinganine 1-phosphate <=> Phosphate + DIHYDRO-SPHINGOSINE (rxn19467, EC 3.1.3.-)
Consumed in:
- NAD + DIHYDRO-SPHINGOSINE <=> NADH + H+ + 3-Dehydrosphinganine (rxn23068, EC 1.1.1.-)
- ATP + DIHYDRO-SPHINGOSINE <=> ADP + H+ + Sphinganine 1-phosphate (rxn38711, EC 2.7.1.91)
- NADP + DIHYDRO-SPHINGOSINE <=> NADPH + H+ + a 3-dehydrosphinganine (rxn58838)